D-Galacturonate Utilization

Functional roles, each with the reactions it catalyses.

2-dehydro-3-deoxyphosphogluconate aldolase (EC 4.1.2.14)
  rxn00328: 4-Hydroxy-2-oxoglutarate <=> Pyruvate + Glyoxalate
  rxn03884: 2-Keto-3-deoxy-6-phosphogluconate <=> Pyruvate + Glyceraldehyde3-phosphate
Altronate hydrolase (EC 4.2.1.7)
  rxn01122: D-Altronate => H2O + 2-keto-3-deoxygluconate
2-dehydro-3-deoxygluconate kinase (EC 2.7.1.45)
  rxn01123: ATP + 2-keto-3-deoxygluconate <=> ADP + H+ + 2-Keto-3-deoxy-6-phosphogluconate
D-mannonate oxidoreductase (EC 1.1.1.57)
  rxn01775: NAD + D-Mannonate <=> NADH + H+ + D-Fructuronate
Uronate isomerase (EC 5.3.1.12)
  rxn01080: Glucuronate <=> D-Fructuronate
  rxn01457: D-Galacturonate <=> D-Tagaturonate
Altronate oxidoreductase (EC 1.1.1.58)
  rxn01857: NAD + D-Altronate <=> NADH + H+ + D-Tagaturonate
Mannonate dehydratase (EC 4.2.1.8)
  rxn03885: D-Mannonate => H2O + 2-keto-3-deoxygluconate
2-keto-3-deoxygluconate permease (KDG permease)
  rxn05681: H+ [outside] + 2-keto-3-deoxygluconate [outside] <=> H+ [inside] + 2-keto-3-deoxygluconate [inside]
Hexuronate transporter
  rxn05574: H+ [outside] + Glucuronate [outside] <=> H+ [inside] + Glucuronate [inside]
  rxn05673: H+ [outside] + D-Galacturonate [outside] <=> H+ [inside] + D-Galacturonate [inside]

Class: Carbohydrates > Monosaccharides